Organism: Bacillus subtilis 168
Source: SubtiWiki

Genes in order:
1. rapC (BSU_03770): response regulator aspartate phosphatase
2. phrC (BSU_03780): phosphatase (RapC) regulator / competence and sporulation stimulating factor (CSF)

Repressed by: ccpA, codY
Activated by: comA
Sigma factor: sigA, sigH

Operon: rapC to phrC operon
